Relations of Homo sapiens MIR126 in Comparative Toxicogenomics Database, through Pathway Commons
This database curates links between chemicals and genes. Its gene-to-gene pairs are inferred by rule, often only because both genes are linked to the same chemical, so the cited papers may not show a direct effect.

MIR126 changes the state of PTK2 [PMID 24107596].
MIR126 controls expression of VCAM1 [PMID 24975661].
MIR126 has its expression controlled by ETS1 [PMID 24107596]; PARP1.
MIR126 is affected by 2,3,7,8-tetrachlorodibenzodioxine [PMID 30096437]; 3-aminobenzamide [PMID 32006662]; 5-aza-2'-deoxycytidine [PMID 32006662]; Arsenic [PMID 31359311, 32006662]; Arsenic Trioxide [PMID 22072212]; Licochalcone B [PMID 33647349]; Resveratrol [PMID 24107596]; atrazine [PMID 27046698]; cadmium dichloride [PMID 34905088]; crocidolite asbestos [PMID 32006662]; folic acid [PMID 28752528]; formaldehyde [PMID 21147603]; hemin [PMID 28733890]; hydrogen peroxide [PMID 24107596, 26339600]; hydroquinone [PMID 28733890]; methamidophos [PMID 30602960]; naringin [PMID 24975661]; paracetamol [PMID 22285215, 25092309]; potassium bromate [PMID 30559759]; sodium arsenite [PMID 24431212, 28972549]; tyrphostin AG 1478 [PMID 32006662].